Organism: Homo sapiens

Regulation collected from pathway and interaction resources:
- STAT3 (Signal transducer and activator of transcription 3) activates (majority of sources) or inhibits [this gene product] [ENCODE, ExTRI, TransmiR; PMID 20813833, 21685938, 22210182, 23416424, 17496199, 20546595, 20797623, 21715655, 24853489, 25031007, 25087183, 25118289, 25365510]
- NFKB1 (Nuclear factor NF-kappa-B p105 subunit) activates (majority of sources) or inhibits [this gene product] [ENCODE, TransmiR; PMID 21081469, 21555366, 22286762, 25799148, 26080425]
- RELA (Transcription factor p65) induces transcription of [this gene product] [ExTRI, TransmiR; PMID 20813833, 20144951, 21730150, 24752868, 27876571]
- FOS (Protein c-Fos) induces transcription of [this gene product] [ExTRI, TransmiR; PMID 21273303, 23810250, 26193421]
- REST (RE1-silencing transcription factor) represses transcription of [this gene product] [ExTRI, TransmiR; PMID 24732797, 18362916, 19150961]
- CREBBP (Histone lysine acetyltransferase CREBBP) induces transcription of [this gene product] [TransmiR; PMID 21555366, 24983504]
- EP300 (Histone acetyltransferase p300) induces transcription of [this gene product] [ENCODE, TransmiR; PMID 23451269, 24983504]
- ESR1 (Estrogen receptor) activates (majority of sources) or inhibits [this gene product] [TransmiR; PMID 19264808, 19826037]
- ETS1 (Protein C-ets-1) activates (majority of sources) or inhibits [this gene product] [TransmiR; PMID 24080728, 24149370]
- PTEN (Phosphatidylinositol 3,4,5-trisphosphate 3-phosphatase and dual-specificity protein phosphatase PTEN) regulates transcription of [this gene product] [TransmiR; PMID 18460397, 20048743]
- TGFB1 (Transforming growth factor beta-1 proprotein) induces transcription of [this gene product] [TransmiR; PMID 20705240, 22960625]
- AR (Androgen receptor) induces transcription of [this gene product] [TransmiR; PMID 19738047]
- BMP6 (Bone morphogenetic protein 6) represses transcription of [this gene product] [TransmiR; PMID 19308091]
- BMPR1A (Bone morphogenetic protein receptor type-1A) regulates transcription of [this gene product] [TransmiR; PMID 20130193]
- BMPR1B (Bone morphogenetic protein receptor type-1B) regulates transcription of [this gene product] [TransmiR; PMID 20130193]
- CREB1 (Cyclic AMP-responsive element-binding protein 1) induces transcription of [this gene product] [TransmiR; PMID 21555366]
- DDX5 (Probable ATP-dependent RNA helicase DDX5) induces transcription of [this gene product] [TransmiR; PMID 22086602]
- DTX1 (E3 ubiquitin-protein ligase DTX1) induces transcription of [this gene product] [TransmiR; PMID 23451269]
- EGFR (Epidermal growth factor receptor) regulates transcription of [this gene product] [TransmiR; PMID 20093556]
- ETV5 (ETS translocation variant 5) regulates transcription of [this gene product] [TransmiR; PMID 21768389]
- FOXO3 (Forkhead box protein O3) activates (majority of sources) or inhibits [this gene product] [ExTRI, TransmiR; PMID 20371612]
- GFI1 (Zinc finger protein Gfi-1) represses transcription of [this gene product] [TransmiR; PMID 24334453]
- GRHL3 (Grainyhead-like protein 3 homolog) activates (majority of sources) or inhibits [this gene product] [ExTRI, TransmiR; PMID 22614019]
- HIF1A (Hypoxia-inducible factor 1-alpha) induces transcription of [this gene product] [TransmiR; PMID 24983504]
- HOXA9 (Homeobox protein Hox-A9) induces transcription of [this gene product] [TransmiR; PMID 24334453]
- IL1B (Interleukin-1 beta) induces transcription of [this gene product] [TransmiR; PMID 23078795]
- JUN (Transcription factor Jun) induces transcription of [this gene product] [ENCODE, TransmiR; PMID 24606718]
- KLF4 (Krueppel-like factor 4) induces transcription of [this gene product] [TransmiR; PMID 25202123]
- KLF9 (Krueppel-like factor 9) represses transcription of [this gene product] [TransmiR; PMID 25305446]
- MEIS1 (Homeobox protein Meis1) induces transcription of [this gene product] [TransmiR; PMID 24334453]
- NFIB (Nuclear factor 1 B-type) represses transcription of [this gene product] [TransmiR; PMID 18384814]
- PBX1 (Pre-B-cell leukemia transcription factor 1) induces transcription of [this gene product] [TransmiR; PMID 24334453]
- PPARG (Peroxisome proliferator-activated receptor gamma) represses transcription of [this gene product] [TransmiR; PMID 28522568]
- PRDM1 (PR domain zinc finger protein 1) activates (majority of sources) or inhibits [this gene product] [ExTRI, TransmiR; PMID 22634616]
- REL (Proto-oncogene c-Rel) induces transcription of [this gene product] [TransmiR; PMID 21730150]
- RUNX2 (Runt-related transcription factor 2) represses transcription of [this gene product] [TransmiR; PMID 26853468]
- SMAD3 (SMAD family member 3) induces transcription of [this gene product] [TransmiR; PMID 23126427]
- SPI1 (Transcription factor PU.1) induces transcription of [this gene product] [TransmiR; PMID 18384814]
- TCF4 (Transcription factor 4) induces transcription of [this gene product] [ENCODE, TransmiR; PMID 21956205]
- TCF7L2 (Transcription factor 7-like 2) induces transcription of [this gene product] [TransmiR; PMID 21956205]
- TH (Tyrosine 3-monooxygenase) represses transcription of [this gene product] [TransmiR; PMID 27159391]
- ZBTB7A (Zinc finger and BTB domain-containing protein 7A) induces transcription of [this gene product] [TransmiR; PMID 23355454]

Target: hsa-miR-21
Identifier: MIMAT0000076